Pathway figure: Germline ablation modulates a series of pro-longevity transcription factors and clearance mechanisms that extends healthspan
Paper: Mediation of organismal aging and somatic proteostasis by the germline. Amirabbas Khodakarami, et al. Front Mol Biosci. 2015;2:3. PMC4428440, F1
Automatic matches of the figure's words to Caenorhabditis elegans gene names (unchecked): daf-2, daf-9, pha-4, daf-16, daf-12, tcer-1, kri-1

Caption: Germline ablation modulates a series of pro-longevity transcription factors and clearance mechanisms that extends healthspan. Removal of the germline, but not of somatic gonad, promotes healthspan and longevity in C. elegans. The ablation of the germline promotes longevity by triggering an active signaling network involving the nuclear localization and activation of FOXO transcription factor DAF-16. DAF-16 is negatively regulated by the daf-2/insulin/insulin-like growth factor (IGF) signaling (IIS) pathway and, when active, regulates downstream genes that activate the proteasome, increase stress resistance and ultimately extend lifespan. The induction of a number of these genes is dependent on TCER-1 and the ankyrin repeat- containing protein KRI-1. Germline loss also causes TOR (target of rapamycin) downregulation, which in turn stimulates pha-4, the worm FOXA forkhead transcription factor ortholog, and daf-16 expression. Furthermore, activation through somatic gonad signaling of cytochrome P450 DAF-9, and of the steroid hormone receptor DAF-12 is necessary for the nuclear localization of DAF-16 and activation of stress resistance responses.
